Organism: Methanosarcina acetivorans (strain ATCC 35395 / DSM 2834 / JCM 12185 / C2A)

Sub-pathway: (S)-malate from fumarate
Step 1 of 1: Fumarate hydratase class II, gene fumC (MA_1001), UniProt Q8TS07, EC 4.2.1.2
  (S)-malate = fumarate + H2O [RHEA:12460]
  Location: Cytoplasm
  Evidence for the pathway: by sequence model

Pathway: tricarboxylic acid cycle (carbohydrate metabolism) in Methanosarcina acetivorans (strain ATCC 35395 / DSM 2834 / JCM 12185 / C2A).
